Reaction: UDP-D-glucose + Quercetin 3-O-beta-D-glucosyl-(1->2)-beta-D-glucoside <-> UDP + 3-O-beta-D-glucosyl-(1->2)-beta-D-glucosyl-(1->2)-beta-D-glucoside (SABIO-RK)
Pathways: Flavone and flavonol biosynthesis
KEGG Reaction: R06813